Binding to ACE2
Key event 1739, AOP-Wiki

Level of organisation: Molecular
Cell type: cell
Organ: organ
Component: process receptor binding (GO:0005102), object angiotensin-converting enzyme 2 (PR:000003622), action occurrence
Downstream events: SARS-CoV-2 cell entry; Neuroinflammation; Downregulation, ACE2; Dysregulation, ACE2 expression and activity
Taxa (evidence): Homo sapiens (high), mouse (high), Mustela lutreola (high), Felis catus (moderate), Panthera tigris (moderate), Canis familiaris (low)
Life stages: Adult, reproductively mature (high), During development and at adulthood (high)
Sex: Mixed (high)

Part of:
- Binding of SARS-CoV-2 to ACE2 receptor leading to acute respiratory distress associated mortality (AOP 320, as molecular initiating event)
- Binding of Sars-CoV-2 spike protein to ACE 2 receptors expressed on brain cells (neuronal and non-neuronal) leads to neuroinflammation resulting in encephalitis (AOP 374, as molecular initiating event)
- Binding to ACE2 leading to thrombosis and disseminated intravascular coagulation (AOP 379, as molecular initiating event)
- Binding of viral S-glycoprotein to ACE2 receptor leading to dysgeusia (AOP 381, as molecular initiating event)
- Viral spike protein interaction with ACE2 leads to microvascular dysfunction, via ACE2 dysregulation (AOP 385, as molecular initiating event)
- SARS-CoV-2 infection of olfactory epithelium leading to impaired olfactory function (short-term anosmia) (AOP 394, as molecular initiating event)
- Binding of Sars-CoV-2 spike protein to ACE 2 receptors expressed on pericytes leads to disseminated intravascular coagulation resulting in cerebrovascular disease (stroke) (AOP 395, as molecular initiating event)
- SARS-CoV-2 infection leading to hyperinflammation (AOP 406, as molecular initiating event)
- SARS-CoV-2 infection leading to pyroptosis (AOP 407, as molecular initiating event)
- Binding of SARS-CoV-2 to ACE2 in enterocytes leads to intestinal barrier disruption (AOP 422, as molecular initiating event)
- SARS-CoV-2 spike protein binding to ACE2 receptors expressed on pericytes leads to endothelial cell dysfunction, microvascular injury and myocardial infarction. (AOP 426, as molecular initiating event)
- ACE2 downregulation following SARS-CoV-2 infection triggers dysregulation of RAAS and can lead to heart failure. (AOP 427, as molecular initiating event)
- Binding of S-protein to ACE2 in enterocytes induces ACE2 dysregulation leading to gut dysbiosis (AOP 428, as molecular initiating event)
- Binding of SARS-CoV-2 to ACE2 leads to viral infection proliferation (AOP 430, as molecular initiating event)
- Binding of SARS-CoV-2 to ACE2 leads to hyperinflammation (via cell death) (AOP 468, as molecular initiating event)

How it works:
Angiotensin-converting enzyme 2 (ACE2) is an enzyme that can be found either attached to the membrane of the cells (mACE2) in many tissues and in a soluble form form (sACE2).
A table on ACE2 expression levels according to tissues (Kim et al.)
| Sample size | ACE2 mean expression | Standard deviation of expression
Intestine | 51 | 9.50 | 1.183
Kidney | 129 | 9.20 | 2.410
Stomach | 35 | 8.25 | 3.715
Bile duct | 9 | 7.23 | 1.163
Liver | 50 | 6.86 | 1.351
Oral cavity | 32 | 6.23 | 1.271
Lung | 110 | 5.83 | 0.710
Thyroid | 59 | 5.65 | 0.646
Esophagus | 11 | 5.31 | 1.552
Bladder | 19 | 5.10 | 1.809
Breast | 113 | 4.61 | 0.961
Uterus | 25 | 4.37 | 1.125
Protaste | 52 | 4.35 | 1.905
ACE2 receptors in the brain (endothelial, neuronal and glial cells):
The highest ACE2 expression level in the brain was found in the pons and medulla oblongata in the human brainstem, containing the medullary respiratory centers (Lukiw et al., 2020). High ACE2 receptor expression was also found in the amygdala, cerebral cortex and in the regions involved in cardiovascular function and central regulation of blood pressure including the sub-fornical organ, nucleus of the tractus solitarius, paraventricular nucleus, and rostral ventrolateral medulla (Gowrisankar and Clark 2016; Xia and Lazartigues 2010). The neurons and glial cells, like astrocytes and microglia also express ACE-2.
In the brain, ACE2 is expressed in endothelium and vascular smooth muscle cells (Hamming et al., 2004), as well as in neurons and glia (Gallagher et al., 2006; Matsushita et al., 2010; Gowrisankar and Clark, 2016; Xu et al., 2017; de Morais et al., 2018) (from Murta et al., 2020). Astrocytes are the main source of angiotensinogen and express ATR1 and MasR; neurons express ATR1, ACE2, and MasR, and microglia respond to ATR1 activation (Shi et al., 2014; de Morais et al., 2018).
ACE2 receptors in the intestines
The highest levels of ACE2 are found at the luminal surface of the enterocytes, the differentiated epithelial cells in the small intestine, lower levels in the crypt cells and in the colon (Liang et al, 2020; Hashimoto et al., 2012, Fairweather et al. 2012; Kowalczuk et al. 2008).

How it is measured or detected:
In vitro methods supporting interaction between ACE2 and SARS-CoV-2 spike protein
Several reports using surface plasmon resonance (SPR) or biolayer interferometry binding (BLI) approaches. to study the interaction between recombinant ACE2 and S proteins have determined a dissociation constant (Kd) for SARS-CoV S and SARS-CoV-2 S as follow,
Reference | ACE2 protein | SARS-CoV S | SARS-CoV2 S | Method | Measured Kd
doi:10.1126/science.abb2507 | 1–615 aa | 306–577 aa | | SPR | 325.8 nM
| 1–1208 aa | 14.7 nM
doi:10.1001/jama.2020.3786 | 19–615 aa | 306–527 aa | | SPR | 408.7 nM
| 319–541 aa | 133.3 nM
Lan et al., 2020 | 19–615 aa | 306–527 aa | | SPR | 31.6 nM
| 319–541 aa | 4.7 nM
doi:10.1016/j.cell.2020.02.058 | 1–614 aa | 306–575 aa | | BLI | 1.2 nM
| 328–533 aa | 5 nM
doi:10.1126/science.abb2507 | 1–615 aa | 306–577 aa | | BLI | 13.7 nM
| 319–591 aa | 34.6 nM
Pseudo typed vesicular stomatitis virus expressing SARS-CoV-2 S (VSV-SARS-S2) expression system can be used efficiently infects cell lines, with Calu-3 human lung adenocarcinoma epithelial cell line, CaCo-2 human colorectal adenocarcinoma colon epithelial cell line and Vero African grey monkey kidney epithelial cell line being the most permissive (Hoffmann et al., 2020; Ou et al., 2020). It can be measured using a wide variety of assays targeting different biological phases of infection and altered cell membrane permeability and cell organelle signaling pathway. Other assay measured alteration in the levels of permissive cell lines all express ACE2 or hACE2-expressing 293T cell (e.g. pNUO1-hACE2, pFUSE-hIgG1-Fc2), as previously demonstrated by indirect immunofluorescence (IF) or by immunoblotting are associated with ELISA(W Tai et al., nature 2020). To prioritize the identified potential KEs for selection and to select a KE to serve as a case study, further in-silico data that ACE2 binds to SARS-CoV-2 S is necessary for virus entry. The above analysis outlined can be used evidence-based assessment of molecular evidence as a MIE.

Taxonomic applicability:
The KE is applicable to broad species/life stage/sex. The binding of ACE2 occurs in the cells which express ACE2.

References:
de Morais SDB, et al. Integrative Physiological Aspects of Brain RAS in Hypertension. Curr Hypertens Rep. 2018 Feb 26; 20(2):10.
Gallagher PE, et al. Distinct roles for ANG II and ANG-(1-7) in the regulation of angiotensin-converting enzyme 2 in rat astrocytes. Am J Physiol Cell Physiol. 2006 Feb; 290(2):C420-6.
Gowrisankar YV, Clark MA. Angiotensin II regulation of angiotensin-converting enzymes in spontaneously hypertensive rat primary astrocyte cultures. J Neurochem. 2016 Jul; 138(1):74-85.
Hamming I et al. Tissue distribution of ACE2 protein, the functional receptor for SARS coronavirus. A first step in understanding SARS pathogenesis. J Pathol. 2004 Jun;203(2):631-7.
Jakhmola S, et al. SARS-CoV-2, an Underestimated Pathogen of the Nervous System. SN Compr Clin Med. 2020.
Lukiw WJ et al. SARS-CoV-2 Infectivity and Neurological Targets in the Brain. Cell Mol Neurobiol. 2020 Aug 25;1-8.
Matsushita T, et al. CSF angiotensin II and angiotensin-converting enzyme levels in anti-aquaporin-4 autoimmunity. J Neurol Sci. 2010 Aug 15; 295(1-2):41-5.
Murta et al. Severe Acute Respiratory Syndrome Coronavirus 2 Impact on the Central Nervous System: Are Astrocytes and Microglia Main Players or Merely Bystanders? ASN Neuro. 2020. PMID: 32878468
Shi A, et al. Isolation, purification and molecular mechanism of a peanut protein-derived ACE-inhibitory peptide. PLoS One. 2014; 9(10):e111188.
Xia, H. and Lazartigues, E. Angiotensin-Converting Enzyme 2: Central Regulator for Cardiovascular Function. Curr. Hypertens. 2010 Rep. 12 (3), 170– 175